Daunorubicin biosynthetic gene cluster (DoBISCUIT) (part 2 of 2)

Organism: Streptomyces sp.; strain C5

- dauG (Dauno_00150, L34880 11498-11893, +): putative C-12 oxygenase. anthraquinone; 3.3 modification reduction
  note: ORFE; putative
  PMID 7928998: Isolation and sequence analysis of polyketide synthase genes from the daunomycin-producing Streptomyces sp. strain C5. (J Bacteriol. , 1994) PMID 9098068: Minimal Streptomyces sp. strain C5 daunorubicin polyketide biosynthesis genes required for aklanonic acid biosynthesis. (J Bacteriol. , 1997) Curator's comment: [PMID: 7928998](1994) PKS genesを含む7ORFsの同定。 DauA-OrfE: Oxygenase TcmHへの類似性からanthraquinol precursor→aklanonic acidへの変換をDNR経路で提唱している。 --- [PMID: 9098068](1997) daunorubicin (DNR), doxorubicin (DXR)の前駆体であるaklanonic acidを異種性ホストで産生するために必要な最小遺伝子は、dpsG (ACP), dauI (regulatory activator), dpsA (KS alpha), dpsB (KS beta), dpsF (aromatase), dpsE (polyketide reductase), and dauG (putative deoxyaklanonic acid oxygenase)であるということを実証している。 Related Reference ACC Q8VWB4 PmId PMID 12399480: Expression, purification, and characterization of AknX anthrone oxygenase, which is involved in aklavinone biosynthesis in Streptomyces galilaeus. (J Bacteriol. , 2002) Curator's comment: Blast 4th, id49%, 5e-19 Streptomyces galilaeus(3AR-33)_aknX AknX AknXをE.coliで過剰発現、精製、酵素活性測定。 emodinanthrone → anthraquinone emodinへ変換するanthrone oxygenase activity確認あり。 TcmHのようなoxygen activationのための補欠分子族を持たないので、peroxy anion intermediateを介した異なるメカニズムが提唱されている。 anthranol anionの形成で反応は始まり、それは固定された向きでTrp-67とのπ-π複合体形成によって安定化される。それからhydroperoxyanthroneがdioxygen添加によって形成され、続いてanthraquinone形成のためにdehydrateされる、と提唱されている(Fig9)。 DnrG/DauGを含んだalignment、系統樹作成あり。 実験結果と配列解析から、AknXと、DnrG and SnoaBのような関連遺伝子産物は、anthrone prec
- dpsA (Dauno_00160, L34880 11890-13146, +): polyketide synthase beta-ketoacyl synthase subunit. type II PKS; 1.1 PKS
  note: ORFA; putative
  domain order (lower case is inactive): KS
  PMID 7928998: Isolation and sequence analysis of polyketide synthase genes from the daunomycin-producing Streptomyces sp. strain C5. (J Bacteriol. , 1994) PMID 9098068: Minimal Streptomyces sp. strain C5 daunorubicin polyketide biosynthesis genes required for aklanonic acid biosynthesis. (J Bacteriol. , 1997) Curator's comment: [PMID: 7928998](1994) PKS genesを含む7ORFsの同定。 DauA-OrfA: PKS 機能予測はS.glaucescens TcmKとの相同性に基づく(id65%, dot plotあり)。 actI mutantの相補実験もあるが、このORF単独の機能特定には至らない。 actIはPKS subunits 6ORFsのうちどれか、または全部。ACPなしfragmentでは相補できていない。 --- [PMID: 9098068](1997) daunorubicin (DNR), doxorubicin (DXR)の前駆体であるaklanonic acidを異種性ホストで産生するために必要な最小遺伝子は、dpsG (ACP), dauI (regulatory activator), dpsA (KS alpha), dpsB (KS beta), dpsF (aromatase), dpsE (polyketide reductase), and dauG (putative deoxyaklanonic acid oxygenase)であるということを実証している。 dpsA(KS alpha)がこのentryに相当。
- dpsB (Dauno_00170, L34880 13233-14429, +): polyketide synthase chain length factor subunit. type II PKS; 1.1 PKS
  note: ORFB; putative
  domain order (lower case is inactive): CLF
  PMID 7928998: Isolation and sequence analysis of polyketide synthase genes from the daunomycin-producing Streptomyces sp. strain C5. (J Bacteriol. , 1994) PMID 9098068: Minimal Streptomyces sp. strain C5 daunorubicin polyketide biosynthesis genes required for aklanonic acid biosynthesis. (J Bacteriol. , 1997) Curator's comment: [PMID: 7928998](1994) PKS genesを含む7ORFsの同定。 DauA-OrfB: Chain length factor S.glaucescens TcmLとの相同性(id58%)に基づく。 Streptomyces violaceoruber Gra-Orf2とのdot plotもあり。 actI mutantの相補実験もあるが、このORF単独の機能特定には至らない。 actIはPKS subunits 6ORFsのうちどれか、または全部。ACPなしfragmentでは相補できていない。 --- [PMID: 9098068](1997) daunorubicin (DNR), doxorubicin (DXR)の前駆体であるaklanonic acidを異種性ホストで産生するために必要な最小遺伝子は、dpsG (ACP), dauI (regulatory activator), dpsA (KS alpha), dpsB (KS beta), dpsF (aromatase), dpsE (polyketide reductase), and dauG (putative deoxyaklanonic acid oxygenase)であるということを実証している。 Related Reference ACC Q54815 NITE Adria_00280 PmId PMID 7828855: Characterization of the Streptomyces peucetius ATCC 29050 genes encoding doxorubicin polyketide synthase. (Gene. , 1994) Curator's comment: Blast 2nd, id93%, 0.0 Streptomyces peucetius_dpsB Daunorubicin-doxorubicin polyketide synthase [DoBISCUIT]polyketide synthase chain length factor subunit daunorubicin (DNR)-doxorubicin (DXR) PKSを含む領域9ORFsの同定論文。 dpsB: 3-oxoacyl:ACP synthase dpsB geneでのin-frame deletionはDXRとその生合成経路で知られた中間体の産生欠損をもたらす。
- dpsC (Dauno_00180, L34880 14426-15484, +): polyketide synthase beta-ketoacyl synthase subunit. propionyl-CoA dependent type II PKS; 1.1 PKS
  note: ORFC; beta-keto acyl synthase III homologue; putative
  domain order (lower case is inactive): KS
  PMID 7928998: Isolation and sequence analysis of polyketide synthase genes from the daunomycin-producing Streptomyces sp. strain C5. (J Bacteriol. , 1994) PMID 11162232: The product of dpsC confers starter unit fidelity upon the daunorubicin polyketide synthase of Streptomyces sp. strain C5. (Metab Eng. , 2001) Curator's comment: [PMID: 7928998](1994) PKS genesを含む7ORFsの同定。 DauA-OrfC: Ketoacyl synthase KASIII やthiolaseに似ているが、あるべきactive siteが欠けている。 actI mutantの相補実験もあるが、このORF単独の機能特定には至らない。 actI はPKS subunits 6ORFsのうちどれか、または全部。ACPなしfragmentでは相補できていない。 --- [PMID: 11162232](2001) abstract このentryはdpsCに相当。 dpsABCDEFG + dauGI をS.lividansで異種性発現すると、DNR生合成中間体であるaklanonic acid形成。 これからdpsCを削除すると、acetyl-CoA starter unit由来desmethylaklanonic acidと、propionyl-CoA由来aklanonic acidの両方を産生(比率は6:4)。 このようにDpsCがないとstarterとしてpropionyl-CoAの選択性が弱くなることから、DpsCをpropionyl starter unit "fidelity factor"と呼ぶことを提唱している。 Streptomyces sp. strain C5のdpsCD deletion mutantはDNR産生可能。 でもacetyl-CoAをstarterとする産物形成が増える。 このmutantにdpsCのみの発現でwild表現型回復。 Related Reference ACC Q54816 NITE Adria_00290 PmId PMID 10419974: The Streptomyces peucetius dpsC gene determines the choice of starter unit in biosynthesis of the daunorubicin polyketide. (J Bacteriol. , 1999) PMID 10423255: Purification and properties of the Streptomyces peucetius DpsC beta-ketoacyl:acyl carrier protein synthase III that specifies the propionate-starter unit for type II polyketide biosynthesis. (Biochemistry. , 1999) Curator's comment: Blast 2nd, id86%, 1e-168
- dpsD (Dauno_00190, L34880 15495-16511, +): putative acyl-ACP thioesterase. type II thioesterase non-acetate starter unit; 1.4 Other
  note: ORFD; putative
  PMID 7928998: Isolation and sequence analysis of polyketide synthase genes from the daunomycin-producing Streptomyces sp. strain C5. (J Bacteriol. , 1994) PMID 11162232: The product of dpsC confers starter unit fidelity upon the daunorubicin polyketide synthase of Streptomyces sp. strain C5. (Metab Eng. , 2001) Curator's comment: [PMID: 7928998](1994) PKS genesを含む7ORFsの同定。 DauA-OrfD: (propionyl-CoA:acyl-carrier-protein) acyltransferase. 機能予測はS. erythraea EryA-Orf3との相同性に基づく(id33%, dot plotもあり)。 actI mutantの相補実験もあるが、このORF単独の機能特定には至らない。 actI はPKS subunits 6ORFsのうちどれか、または全部。ACPなしfragmentでは相補できていない。 --- [PMID: 11162232](2001) abstract このentryはdpsDに相当。 dpsABCDEFG + dauGI をS.lividansで異種性発現すると、DNR生合成中間体であるaklanonic acid形成。 これからdpsCを削除すると、acetyl-CoA starter unit由来desmethylaklanonic acidと、propionyl-CoA由来aklanonic acidの両方を産生(比率は6:4)。 このようにDpsCがないとstarterとしてpropionyl-CoAの選択性が弱くなることから、DpsCをpropionyl starter unit "fidelity factor"と呼ぶことを提唱している。 Streptomyces sp. strain C5のdpsCD deletion mutantはDNR産生可能。 でもacetyl-CoAをstarterとする産物形成が増える。 このmutantにdpsCのみの発現でwild表現型回復。 Related Reference ACC Q54817 NITE Adria_00300 PmId PMID 7828855: Characterization of the Streptomyces peucetius ATCC 29050 genes encoding doxorubicin polyketide synthase. (Gene. , 1994) PMID 10419974: The Streptomyces peucetius dpsC gene determines the choice of starter unit in biosynthesis of the daunorubicin polyketide. (J Bacteriol. , 1999) Curator's comment: Blast 2nd, id89%, 1e-165 Streptomyces peucetius_dpsD Daunorubicin-doxo
- dauC (Dauno_00080, L35154 18433-17771, -): aklanonic acid O-methyltransferase. 3.2 modification methylation; EC 2.1.1.-
  PMID 7836284: Analysis of clustered genes encoding both early and late steps in daunomycin biosynthesis by Streptomyces sp. strain C5. (J Bacteriol. , 1995) Curator's comment: Daunorubicin (DNR)のPKS genes領域に近接した4ORFsの同定。 dauCは、Streptomyces sp. strain C5のdauC-blocked mutantsを相補し、vitroでmutant strainにaklanonic acid methyltransferase活性を回復し、vitroでStreptomyces lividansにaklanonic acid methyltransferase活性を与える。 Related Reference ACC Q54818 NITE Adria_00310 PmId PMID 7601857: Functional characterization and transcriptional analysis of a gene cluster governing early and late steps in daunorubicin biosynthesis in Streptomyces peucetius. (J Bacteriol. , 1995) Curator's comment: Blast 2nd, id94%, 1e-110, C末余る Streptomyces peucetius Putative uncharacterized protein [Adria_00310]aklanonic acid O-methyltransferase_dnrC Streptomyces lividans TK24にpWHM918 (carrying dnrC)導入。 この株はaklanonic acid → aklanonic acid methylester(AAME)の変換ができる。 この変換でできた産物をdpsB(-)mutantに加えると、RHOへ変換可能。よって正しい中間体。 これらの演繹は、相同なStreptomyces sp. strain C5 dauC geneの機能と完全に一致する。
- dauD (Dauno_00090, L35154 18623-19108, +): aklanonic acid methyl ester cyclase. 4th ring; 3.4 other modification
  note: putative
  PMID 7836284: Analysis of clustered genes encoding both early and late steps in daunomycin biosynthesis by Streptomyces sp. strain C5. (J Bacteriol. , 1995) Curator's comment: Daunorubicin (DNR)のPKS genes領域に近接した4ORFsの同定。 aklanonic acid methyl ester(AAME)を蓄積するdauD dauE double mutantで、dauDが(dauE mutant株によって蓄積される)maggiemycin産生を回復する。 S.lividans TK24に導入されたとき、dauDは異種性ホストで実質的なAAME cyclase活性を与えた。 AAME clyclase活性はpH 7.5 and pH 6.0 のどちらでも観察されたので、活性のための最適pHは幅広いことが示唆される。 Related Reference ACC Q54808 NITE Adria_00320 PmId PMID 7601857: Functional characterization and transcriptional analysis of a gene cluster governing early and late steps in daunorubicin biosynthesis in Streptomyces peucetius. (J Bacteriol. , 1995) PMID 10200167: DnrD cyclase involved in the biosynthesis of doxorubicin: purification and characterization of the recombinant enzyme. (Biochemistry. , 1999) Curator's comment: Blast 2nd, id97%, 3e-76 Streptomyces peucetius_dnrD Methylaklanonic acid cyclase [DoBISCUIT]aklanonic acid methyl ester cyclase -- [PMID: 7601857](1995) pWHM917(carrying dnrD)を含むdnrI::aphII strain(WMH1445)は、 aklanonic acid methylester(AAME) → aklaviketoneの変換ができる。 この変換でできた産物をdpsB(-)mutantに加えると、RHOへ変換可能。よって正しい中間体。 これらの演繹は、相同なStreptomyces sp. strain C5 dauD geneの機能と完全に一致する。 DnrDはDauDより16aa短い。 -- 同じ著者らの続報 [PMID: 10200167](1999) abstract Streptomyces peucetius dnrDの変異は、AAME → aklaviketone への環化をブロックする。 さらに調査するためdnrDをE.coliで過剰発現、タンパク精製、特徴づけ。 DnrDはたぶん分子内aldol縮合メカニズムを介して、AAME → aklaviketone への変換を触媒することを示した。
- dauK (Dauno_00100, L35154 19105-20175, +): C-4 O-methyltransferase. 3.2 modification methylation; EC 2.1.1.-
  PMID 7836284: Analysis of clustered genes encoding both early and late steps in daunomycin biosynthesis by Streptomyces sp. strain C5. (J Bacteriol. , 1995) PMID 9098063: In vivo and in vitro bioconversion of epsilon-rhodomycinone glycoside to doxorubicin: functions of DauP, DauK, and DoxA. (J Bacteriol. , 1997) Curator's comment: [PMID: 7836284](1995) Daunorubicin (DNR)のPKS genes領域に近接した4ORFsの同定。 Streptomyces sp. strain C5 dauKを含んだplasmidsはS. lividans TK24にCarminomycin 4-O-methyltransferase活性を与えた。 ↓同じ人たちの続報 --- [PMID: 9098063](1997) S. lividans TK24で発現したStreptomyces sp. strain C5 dauKの生物変換測定(in vivo/in vitro)。 rhodomycinD → 4-O-methyl-rhodomycinD 13-deoxy-carminomycin → 13-deoxy-daunorubicin 13-dihydro-carminomycin → 13-dihydro-daunorubicin carminomycin → daunorubicin への変換はin vivo/in vitroどちらでも100%(TABLE 3)。 本文中には 10-carboxy-13-doexycarminomycin → 10-carboxy-13-deoxydaunorubicin も変換すると書いてある。 このように基質幅が広いので、carminomycin 4-O-methyltransferaseからanthracycline 4-O-methyltransferaseへ改名することを勧めている。 Related Reference ACC Q06528 NITE Adria_00330 PmId PMID 8509343: Cloning and sequencing of a gene encoding carminomycin 4-O-methyltransferase from Streptomyces peucetius and its expression in Escherichia coli. (J Bacteriol. , 1993) PMID 7601857: Functional characterization and transcriptional analysis of a gene cluster governing early and late steps in daunorubicin biosynthesis in Streptomyces peucetius. (J Bacteriol. , 1995) PMID 15273252: Crystal structure of a ternary complex of DnrK, a 
- dauP (Dauno_00110, L35154 20206-21102, +): rhodomycin D esterase. 3.4 other modification
  note: putative
  PMID 7836284: Analysis of clustered genes encoding both early and late steps in daunomycin biosynthesis by Streptomyces sp. strain C5. (J Bacteriol. , 1995) PMID 9098063: In vivo and in vitro bioconversion of epsilon-rhodomycinone glycoside to doxorubicin: functions of DauP, DauK, and DoxA. (J Bacteriol. , 1997) Curator's comment: [PMID: 7836284](1995) Daunorubicin (DNR)のPKS genes領域に近接した4ORFsの同定。 DauPの機能予測は配列解析のみで、anthracycline 15-methyl esterase ↓同じ人たちの続報 --- [PMID: 9098063](1997) dauP: rhodomycin D esterase rhodomycin D → 10-carboxy-13-deoxycarminomycin 続いて10-carboxy-13-deoxycarminomycin → 13-deoxycarminomycinが自発的に起こり、carbomethoxy基の除去をする。 dauP発現株で変換を確認。 4-O-methylrhodomycin D → 10-carboxy-13-deoxydaunorubicinの変換も見ている。
- dauQ (Dauno_00120, L35154 21108-21404, +): putative glycosyltransferase helper protein(fragment). daunosamine; 2.3 modification addition of sugar moiety

PKS Type: TypeII
Starter Unit: propionyl-CoA
Chain Length: 10
Sugar Unit: L-daunosamine
Classification: Anthracycline
Activity: Antitumor
Composition: C27H29NO10, Daunorubicin

References
Analysis of clustered genes encoding both early and late steps in daunomycin biosynthesis by Streptomyces sp. strain C5. Dickens ML, Ye J, Strohl WR. J Bacteriol. 177 (1995) 536-43, PMID 7836284
Isolation and sequence analysis of polyketide synthase genes from the daunomycin-producing Streptomyces sp. strain C5. Ye J, Dickens ML, Plater R, Li Y, Lawrence J, Strohl WR. J Bacteriol. 176 (1994) 6270-80, PMID 7928998
Cloning, sequencing, and analysis of aklaviketone reductase from Streptomyces sp. strain C5. Dickens ML, Ye J, Strohl WR. J Bacteriol. 178 (1996) 3384-8, PMID 8655529
Isolation and characterization of a gene from Streptomyces sp. strain C5 that confers the ability to convert daunomycin to doxorubicin on Streptomyces lividans TK24. Dickens ML, Strohl WR. J Bacteriol. 178 (1996) 3389-95, PMID 8655530
In vivo and in vitro bioconversion of epsilon-rhodomycinone glycoside to doxorubicin: functions of DauP, DauK, and DoxA. Dickens ML, Priestley ND, Strohl WR. J Bacteriol. 179 (1997) 2641-50, PMID 9098063
Minimal Streptomyces sp. strain C5 daunorubicin polyketide biosynthesis genes required for aklanonic acid biosynthesis. Rajgarhia VB, Strohl WR. J Bacteriol. 179 (1997) 2690-6, PMID 9098068
Purification, properties, and characterization of recombinant Streptomyces sp. strain C5 DoxA, a cytochrome P-450 catalyzing multiple steps in doxorubicin biosynthesis. Walczak RJ, Dickens ML, Priestley ND, Strohl WR. J Bacteriol. 181 (1999) 298-304, PMID 9864343
The product of dpsC confers starter unit fidelity upon the daunorubicin polyketide synthase of Streptomyces sp. strain C5. Rajgarhia VB, Priestley ND, Strohl WR. Metab Eng. 3 (2001) 49-63, PMID 11162232